Organism: Homo sapiens
Source: CancerGeneCensus, tumour types somatic

Members (6):
1. CCND3, IRF4, MAF, MAFB, NSD2, TENT5C

Category: MM